Organism: Oryza sativa subsp. japonica (Rice)

Member: Probable trehalose-phosphate phosphatase 1, gene TPP1 (Os02g0661100), UniProt Q75WV3, EC 3.1.3.12
  alpha,alpha-trehalose 6-phosphate + H2O = alpha,alpha-trehalose + phosphate [RHEA:23420] PMID:16240171, PMID:17257172
  Cofactors: a divalent metal cation
Member: Probable trehalose-phosphate phosphatase 10, gene TPP10 (Os07g0485000), UniProt Q0D6F4, EC 3.1.3.12
  alpha,alpha-trehalose 6-phosphate + H2O = alpha,alpha-trehalose + phosphate [RHEA:23420]
  Cofactors: a divalent metal cation
Member: Probable trehalose-phosphate phosphatase 2, gene TPP2 (Os10g0553300), UniProt Q9FWQ2, EC 3.1.3.12
  alpha,alpha-trehalose 6-phosphate + H2O = alpha,alpha-trehalose + phosphate [RHEA:23420] PMID:17257172
  Cofactors: a divalent metal cation
  Function: Removes the phosphate from trehalose 6-phosphate to produce free trehalose. Trehalose accumulation in plant may improve abiotic stress tolerance.
Member: Probable trehalose-phosphate phosphatase 3, gene TPP3 (Os07g0624600), UniProt Q7XI41, EC 3.1.3.12
  alpha,alpha-trehalose 6-phosphate + H2O = alpha,alpha-trehalose + phosphate [RHEA:23420]
  Cofactors: a divalent metal cation
  Function: Removes the phosphate from trehalose 6-phosphate to produce free trehalose. Trehalose accumulation in plant may improve abiotic stress tolerance (By similarity).
Member: Probable trehalose-phosphate phosphatase 4, gene TPP4 (Os02g0753000), UniProt Q6ZGP8, EC 3.1.3.12
  alpha,alpha-trehalose 6-phosphate + H2O = alpha,alpha-trehalose + phosphate [RHEA:23420]
  Cofactors: a divalent metal cation
Member: Probable trehalose-phosphate phosphatase 5, gene TPP5 (Os04g0554000), UniProt Q7XT34, EC 3.1.3.12
  alpha,alpha-trehalose 6-phosphate + H2O = alpha,alpha-trehalose + phosphate [RHEA:23420]
  Cofactors: a divalent metal cation
Member: Probable trehalose-phosphate phosphatase 6, gene TPP6 (Os08g0409100), UniProt Q6ZAL2, EC 3.1.3.12
  alpha,alpha-trehalose 6-phosphate + H2O = alpha,alpha-trehalose + phosphate [RHEA:23420]
  Cofactors: a divalent metal cation
Member: Probable trehalose-phosphate phosphatase 7, gene TPP7 (Os09g0369400), UniProt Q6H5L4, EC 3.1.3.12
  alpha,alpha-trehalose 6-phosphate + H2O = alpha,alpha-trehalose + phosphate [RHEA:23420]
  Cofactors: a divalent metal cation
Member: Probable trehalose-phosphate phosphatase 8, gene TPP8 (Os06g0222100), UniProt Q0DDI1, EC 3.1.3.12
  alpha,alpha-trehalose 6-phosphate + H2O = alpha,alpha-trehalose + phosphate [RHEA:23420]
  Cofactors: a divalent metal cation
Member: Probable trehalose-phosphate phosphatase 9, gene TPP9 (Os03g0386500), UniProt Q10KF5, EC 3.1.3.12
  alpha,alpha-trehalose 6-phosphate + H2O = alpha,alpha-trehalose + phosphate [RHEA:23420]
  Cofactors: a divalent metal cation

Pathway: trehalose biosynthesis (glycan biosynthesis) in Oryza sativa subsp. japonica (Rice).
